Therapeutic Potential of Insulin-Like Growth Factor-1 in Central Nervous System Disorders
The Therapeutic Potential of Insulin-Like Growth Factor-1 in Central Nervous System Disorders. Jesse Costales, et al. Neurosci Biobehav Rev. ;63:207-222. PMC4790729, F2

IGF-1 receptor activation mediates cell survival via several pathways, including inhibition of apoptosis via three pathways shown below. Two converging pathways have the similar end result of blocking BAD induced cell death: 1) activation of PI3K/Akt pathway, which phosphotylates BAD to block apoptosis () and 2) activation of the MAP kinase pathways to phosphorylate BAD, thus blocking apoptosis (). The third pathway involves Akt inhibition of apoptosis signaling FOXO transcription factors ().Abbreviations: IGF-1, insulin-like growth factor 1; IRS, insulin receptor substrate, PI3K., phosphatidylinositol-3 kinase; SHC, Src-homology and collagen homology; SOS, son of sevenless homolog; GRB2, growth factor receptor-bound protein 2; Raf, Rapidly accelerating fibrosarcoma kinase protein; MEK, MAPK/ERK kinase or mitogen-activated protein kinases/extracellular signal-regulated kinases; PKB/Akt, protein kinase B/serine/threonine kinase; BAD, Bcl-2 associated death promoter; FOXO, forkhead box O

Automatic matches of the figure's words to Homo sapiens gene names (unchecked): IGF1, GRB2, BAD
Automatic matches of the figure's words to Mus musculus gene names (unchecked): Grb2, ras, Bad
